Left side:
- a 1,2-diacyl-sn-glycero-3-phospho-L-serine [3-sn-phosphatidyl-L-serine(1−)]: CHEBI:57262; formula C8H11NO10PR2, charge -1; SMILES *C(=O)OC[C@H](COP(=O)([O-])OC[C@H]([NH3+])C(=O)[O-])OC(*)=O
- H2O [water]: CHEBI:15377; formula H2O, charge 0; SMILES O
Right side:
- a 1-acyl-sn-glycero-3-phospho-L-serine [1-acyl-sn-glycero-3-phosphoserine(1−)]: CHEBI:64379; formula C7H12NO9PR, charge -1; SMILES *C(=O)OC[C@@H](O)COP(=O)([O-])OC[C@H]([NH3+])C(=O)[O-]
- a fatty acid [fatty acid anion]: CHEBI:28868; formula CO2R, charge -1; SMILES *C(=O)[O-]
- H(+) [hydron]: CHEBI:15378; formula H, charge 1; SMILES [H+]
Reaction SMILES (left to right): *C(=O)OC[C@H](COP(=O)([O-])OC[C@H]([NH3+])C(=O)[O-])OC(*)=O.[H]O[H]>>*C(=O)OC[C@@H](O)COP(=O)([O-])OC[C@H]([NH3+])C(=O)[O-].*C(=O)[O-].[H+]
Status: approved, chemically balanced.

Enzymes curated in Swiss-Prot (1 proteins, 1 organisms):
- Saccharomyces cerevisiae (strain ATCC 204508 / S288c) (Baker's yeast): LPL1, Lipid droplet phospholipase 1 (Q08448; physiological direction left-to-right; experimental; PMID:25014274)

Literature: PMID:25014274

These participants make up RHEA:44672: a 1,2-diacyl-sn-glycero-3-phospho-L-serine + H2O = a 1-acyl-sn-glycero-3-phospho-L-serine + a fatty acid + H(+)
Specific form of: a glycerophospholipid + H2O = a 1-acyl-sn-glycero-3-phospholipid + a fatty acid + H(+) (RHEA:67420)
